Transport reactions in an unnamed organism
Subsystem of iMsOB3b (BioModels BIOMD0000001081), a genome-scale metabolic model of an unnamed organism. It holds 122 reactions and 99 genes.

1. propanoate transport via diffusion  extracellular to periplasm (PPAtex)
   propanoate [extracellular] <-> propanoate [periplasm]

2. propanoate symport  periplasm to cytoplasm (PPAt7)
   H [periplasm] + propanoate [periplasm] -> H [cytoplasm] + propanoate [cytoplasm]

3. phosphate transport via diffusion  extracellular to periplasm (PItex)
   phosphate [extracellular] <-> phosphate [periplasm]

4. malate transport via diffusion  extracellular to periplasm (MALtex)
   S malate [extracellular] <-> S malate [periplasm]

5. citrate transport via diffusion  extracellular to periplasm (CITtex)
   citrate [extracellular] <-> citrate [periplasm]

6. D ribonate transport via diffusion  extracellular to periplasm (RIBONAtex)
   D_ribonate [extracellular] <-> D_ribonate [periplasm]

7. pyruvate transport via diffusion  extracellular to periplasm (PYRtex)
   pyruvate [extracellular] <-> pyruvate [periplasm]

8. pyruvate symport  periplasm to cytoplasm (PYRt2rpp)
   H [periplasm] + pyruvate [periplasm] -> H [cytoplasm] + pyruvate [cytoplasm]

9. iron transport via diffusion  extracellular to periplasm (FE2tex)
   Fe2 [extracellular] <-> Fe2 [periplasm]
   Genes: CQW49_RS11030 or CQW49_RS10895

10. iron proton symport (FE2t2pp)
   Fe2 [periplasm] + H [periplasm] -> Fe2 [cytoplasm] + H [cytoplasm]
   Genes: CQW49_RS10890 or CQW49_RS08315

11. iron ABC transporter (FE2abcpp)
   ATP [cytoplasm] + Fe2 [periplasm] + H2O [cytoplasm] -> ADP [cytoplasm] + Fe2 [cytoplasm] + H [cytoplasm] + phosphate [cytoplasm]
   Genes: (CQW49_RS17895 and CQW49_RS17915 and CQW49_RS17890) or (CQW49_RS09690 and CQW49_RS09685 and CQW49_RS09680)

12. aspartate transport via diffusion  extracellular to periplasm (ASPtex)
   L_aspartate [extracellular] <-> L_aspartate [periplasm]

13. D ribose transport via diffusion  extracellular to periplasm (RIBtex)
   D_ribose [extracellular] <-> D_ribose [periplasm]

14. L lyxose transport via diffusion  extracellular to periplasm (LYXtex)
   L_lyxose [extracellular] <-> L_lyxose [periplasm]

15. 2 deoxy D ribose transport via diffusion  extracellular to periplasm (2KDRIBtex)
   2 deoxy D ribose [extracellular] <-> 2 deoxy D ribose [periplasm]

16. Cobalt transporter  periplasm to cytoplasm (COBALT2tpp)
   Co2 [periplasm] -> Co2 [cytoplasm]
   Genes: META1_1333 and META1_1332

17. a ketoglutarate transport via diffusion  extracellular to periplasm (AKGtex)
   2_oxoglutarate [extracellular] <-> 2_oxoglutarate [periplasm]

18. a ketoglutarate MFS transporter (AKGt2rpp)
   2_oxoglutarate [periplasm] + H [periplasm] -> 2_oxoglutarate [cytoplasm] + H [cytoplasm]
   Genes: CQW49_RS11075

19. L lactaldehyde transport via diffusion  extracellular to periplasm (L_LALDtex)
   S lactaldehyde [extracellular] <-> S lactaldehyde [periplasm]

20. decanoate transport via diffusion  extracellular to periplasm (DCAtex)
   decanoate [extracellular] <-> decanoate [periplasm]

21. acetate transport via diffusion  extracellular to periplasm (ACtex)
   acetate [extracellular] <-> acetate [periplasm]

22. L lyxonate transport via diffusion  extracellular to periplasm (LYXNTtex)
   L_lyxonate [extracellular] <-> L_lyxonate [periplasm]

23. thiosulfate transport via diffusion  extracellular to periplasm (TSULtex)
   thiosulfate [extracellular] <-> thiosulfate [periplasm]

24. D xylonate transport via diffusion  extracellular to periplasm (XYLNTtex)
   D_xylonate [extracellular] <-> D_xylonate [periplasm]

25. L tartrate transport via diffusion  extracellular to periplasm (TARTRtex)
   L_tartrate [extracellular] <-> L_tartrate [periplasm]

26. L tartrate transporter (TARTR_Ltpp)
   H [periplasm] + L_tartrate [periplasm] -> H [cytoplasm] + L_tartrate [cytoplasm]
   Genes: CQW49_RS12760

27. ethanol transport via diffusion  extracellular to periplasm (ETOHtex)
   ethanol [extracellular] <-> ethanol [periplasm]

28. quinoprotein ethanol dehydrogenase (ETOHDH)
   ethanol [periplasm] + 2 oxidized cytochrome c [cytoplasm] <-> acetaldehyde [periplasm] + 2 reduced cytochrome c [cytoplasm] + 2 H [periplasm]
   Genes: CQW49_RS14460 and CQW49_RS14475

29. acetaldehyde transport via diffusion  periplasm to cytoplasm (ACALDtpp)
   acetaldehyde [periplasm] <-> acetaldehyde [cytoplasm]

30. cytochrome c oxidase (CYO_2p)
   2 reduced cytochrome c [cytoplasm] + 4 H [cytoplasm] + 0.5 O2 [cytoplasm] -> 2 oxidized cytochrome c [cytoplasm] + H2O [cytoplasm] + 2 H [periplasm]
   Genes: ((CQW49_RS10065 and CQW49_RS10045) or CQW49_13005) and (CQW49_RS10070 or CQW49_13000)

31. methanol dehydrogenase (MEOHDH)
   2 oxidized cytochrome c [cytoplasm] + methanol [periplasm] -> formaldehyde [periplasm] + 2 reduced cytochrome c [cytoplasm] + 2 H [periplasm]
   Genes: (CQW49_RS14460 and CQW49_RS14475) or CQW49_RS14430

32. formaldehyde dehydrogenase (FALDHp)
   formaldehyde [periplasm] + 2 oxidized cytochrome c [cytoplasm] + H2O [periplasm] -> 2 reduced cytochrome c [cytoplasm] + formate [periplasm] + 3 H [periplasm]
   Genes: CQW49_RS14430 Closed in the default model.

33. particulate Methane Monooxygenase - Direct Coupling (PMMODCipp)
   methane [periplasm] + 2 reduced cytochrome c [cytoplasm] + 2 H [periplasm] + O2 [periplasm] -> 2 oxidized cytochrome c [cytoplasm] + H2O [periplasm] + methanol [periplasm]
   Genes: CQW49_10250 and (CQW49_10255 or CQW49_01220) and CQW49_10260 Closed in the default model.

34. 1 2 propanediol dehydrogenase (PPDODH)
   1 2 propanediol [periplasm] + 4 oxidized cytochrome c [cytoplasm] -> 4 reduced cytochrome c [cytoplasm] + 2 H [periplasm] + S lactaldehyde [periplasm]
   Genes: CQW49_RS14460 and CQW49_RS14475

35. di haem cytochrome c peroxidase (DHCYTCPEROX)
   2 reduced cytochrome c [cytoplasm] + H2O2 [periplasm] + 2 H [cytoplasm] -> 2 oxidized cytochrome c [cytoplasm] + 2 H2O [periplasm]
   Genes: CQW49_01205

36. ubiquinol cytochrome c reductase (UQCYOR_2p)
   2 oxidized cytochrome c [cytoplasm] + UQH2 [cytoplasm] -> 2 reduced cytochrome c [cytoplasm] + 2 H [periplasm] + UQ [cytoplasm]
   Genes: CQW49_RS00050 and CQW49_RS00055 and CQW49_RS00060

37. NADH ubiquinone oxidoreductase I (NADH11)
   5 H [cytoplasm] + NADH [cytoplasm] + UQ [cytoplasm] -> 4 H [periplasm] + NAD [cytoplasm] + UQH2 [cytoplasm]
   Genes: CQW49_RS05330 and CQW49_RS05335 and CQW49_RS18675 and CQW49_RS05315 and CQW49_RS05320 and CQW49_RS05305 and CQW49_RS05310 and CQW49_RS05295 and CQW49_RS05340 and CQW49_RS05300 and CQW49_RS05345 and CQW49_RS05350 and CQW49_RS05290 and CQW49_RS05355 and CQW49_RS05325 and CQW49_03485

38. cytochrome o ubiquinol oxidase (CYOO_4p)
   4 H [cytoplasm] + 0.5 O2 [cytoplasm] + UQH2 [cytoplasm] -> H2O [cytoplasm] + 4 H [periplasm] + UQ [cytoplasm]
   Genes: CQW49_RS05695 and CQW49_RS05700 and CQW49_RS05705 and CQW49_RS05710

39. cytochrome bd ubiquinol oxidase (CYOD)
   4 H [cytoplasm] + O2 [cytoplasm] + 2 UQH2 [cytoplasm] -> 2 H2O [cytoplasm] + 4 H [periplasm] + 2 UQ [cytoplasm]
   Genes: CQW49_RS11660 and CQW49_RS11665

40. particulate Methane Monooxygenase (PMMOipp)
   methane [periplasm] + O2 [periplasm] + UQH2 [cytoplasm] -> H2O [periplasm] + methanol [periplasm] + UQ [cytoplasm]
   Genes: CQW49_10250 and (CQW49_10255 or CQW49_01220) and CQW49_10260

41. methanol transport via diffusion  extracellular to periplasm (MEOHtex)
   methanol [extracellular] <-> methanol [periplasm]

42. particulate ammonia monooxygenase (PAMMOipp)
   NH3 [periplasm] + O2 [periplasm] + UQH2 [cytoplasm] -> H2O [periplasm] + H [periplasm] + hydroxylamine [periplasm] + UQ [cytoplasm]
   Genes: CQW49_10250 and (CQW49_10255 or CQW49_01220) and CQW49_10260

43. Diffusion Hydroxylamine between Periplasm and Cytosol (HAMtpp)
   hydroxylamine [periplasm] <-> hydroxylamine [cytoplasm]

44. Hydroxylamine oxydoreductase (HAORipp)
   2 oxidized cytochrome c [cytoplasm] + H2O [periplasm] + hydroxylamine [periplasm] -> 2 reduced cytochrome c [cytoplasm] + 5 H [periplasm] + NO2 [periplasm]
   Genes: MCA0955 and MCA0956

45. nitrite transport via diffusion (extracellular to periplasm) (NO2tex)
   nitrite [extracellular] <-> NO2 [periplasm]

46. Nitrate transport in via nitrite antiport (periplasm) (NO3t7pp)
   NO2 [cytoplasm] + NO3 [periplasm] <-> NO2 [periplasm] + NO3 [cytoplasm]
   Genes: MCA0594

47. Diffusion Hydroxylamine between Periplasm and Cytosol (NO2tpp)
   NO2 [periplasm] <-> NO2 [cytoplasm]

48. formate transport via diffusion  extracellular to periplasm (FORtex)
   formate [extracellular] <-> formate [periplasm]

49. formaldehyde transport via diffusion  periplasm to cytoplasm (FALDtpp)
   formaldehyde [periplasm] <-> formaldehyde [cytoplasm]

50. formaldehyde transport via diffusion  extracellular to periplasm (FALDtex)
   formaldehyde [extracellular] <-> formaldehyde [periplasm]

51. glutamate transport via diffusion  extracellular to periplasm (GLUtex)
   L_glutamate [extracellular] <-> L_glutamate [periplasm]

52. NAD P  transhydrogenase (THD2pp), EC 1.6.1.1
   H [periplasm] + NADH [cytoplasm] + NADP [cytoplasm] -> H [cytoplasm] + NAD [cytoplasm] + NADPH [cytoplasm]
   Genes: (CQW49_RS13110 or CQW49_RS13115) and CQW49_RS13105

53. ethanolamine transport via diffusion  extracellular to periplasm (ETHAtex)
   ethanolamine [extracellular] <-> ethanolamine [periplasm]

54. molybdate transport via diffusion  extracellular to periplasm (MOBDtex)
   molybdate [extracellular] <-> molybdate [periplasm]

55. molybdate ABC transporter (MOBDabcpp), EC 3.6.3.29
   ATP [cytoplasm] + H2O [cytoplasm] + molybdate [periplasm] -> ADP [cytoplasm] + H [cytoplasm] + molybdate [cytoplasm] + phosphate [cytoplasm]
   Genes: CQW49_RS16830 and CQW49_RS10700 and CQW49_RS16835

56. glycolate transport via diffusion  extracellular to periplasm (GLYCLTtex)
   glycolate [extracellular] <-> glycolate [periplasm]

57. D arabinonate transport via diffusion  extracellular to periplasm (ARABA_Dtex)
   D_arabinonate [extracellular] <-> D_arabinonate [periplasm]

58. D xylose transport via diffusion  extracellular to periplasm (XYLtex)
   D_xylose [extracellular] <-> D_xylose [periplasm]

59. 1 2 propanediol transport via diffusion  extracellular to periplasm (12PPDStex)
   1 2 propanediol [extracellular] <-> 1 2 propanediol [periplasm]

60. sodium transport via diffusion  extracellular to periplasm (NAtex)
   Na [extracellular] <-> Na [periplasm]

61. sodium calcium exchanger (CA2NAtpp)
   Ca2 [cytoplasm] + Na [periplasm] -> Ca2 [extracellular] + Na [cytoplasm]
   Genes: META1_2668

62. calcium transport via diffusion  extracellular to periplasm (CA2tex), EC 3.6.3.8
   Ca2 [extracellular] <-> Ca2 [periplasm]

63. calcium ABC transporter (CA2abctpp)
   ATP [cytoplasm] + Ca2 [periplasm] + H2O [cytoplasm] -> ADP [cytoplasm] + Ca2 [cytoplasm] + H [cytoplasm] + phosphate [cytoplasm]
   Genes: CQW49_03300

64. chloride transport via diffusion  extracellular to periplasm (CLtex)
   Cl [extracellular] <-> Cl [periplasm]

65. chloride channel (CLt4)
   Cl [periplasm] <-> Cl [cytoplasm]
   Genes: CQW49_RS13850

66. magnesium transport via diffusion  extracellular to periplasm (MG2tex)
   Mg2 [extracellular] <-> Mg2 [periplasm]

67. magnesium ABC transporter (MG2uabcpp), EC 3.6.3.2
   ATP [cytoplasm] + H2O [cytoplasm] + Mg2 [periplasm] -> ADP [cytoplasm] + H [cytoplasm] + Mg2 [cytoplasm] + phosphate [cytoplasm]
   Genes: CQW49_RS12780 or CQW49_17395

68. fumarate transport via diffusion  extracellular to periplasm (FUMtex)
   fumarate [extracellular] <-> fumarate [periplasm]

69. PiT phosphate transporter (PIt2rpp)
   H [periplasm] + phosphate [periplasm] -> H [cytoplasm] + phosphate [cytoplasm]
   Genes: CQW49_RS10920

70. manganese transport via diffusion  extracellular to periplasm (MNtex)
   Mn2 [extracellular] <-> Mn2 [periplasm]

71. manganese proton symport (MNt2pp)
   H [periplasm] + Mn2 [periplasm] -> H [cytoplasm] + Mn2 [cytoplasm]
   Genes: CQW49_RS10890 or CQW49_RS08315

72. 3 O b D galactopyranosyl D arabinose transport via diffusion  extracellular to periplasm (GALCDARABtex)
   3 O b D galactopyranosyl D arabinose [extracellular] <-> 3 O b D galactopyranosyl D arabinose [periplasm]

73. O2 transport via diffusion  extracellular to periplasm (O2tex)
   O2 [extracellular] <-> O2 [periplasm]

74. L arabinonate transport via diffusion  extracellular to periplasm (ARABAtex)
   L_arabinonate [extracellular] <-> L_arabinonate [periplasm]

75. glutathione peroxidase  periplasmic (GTHPp)
   2 glutathione [cytoplasm] + H2O2 [periplasm] -> glutathione_disulfide [cytoplasm] + 2 H2O [periplasm]
   Genes: CQW49_RS06020 or CQW49_06015

76. H2O transport via diffusion  extracellular to periplasm (H2Otex)
   H2O [extracellular] <-> H2O [periplasm]

77. nitrate transport via diffusion  extracellular to periplasm (NO3tex)
   NO3 [extracellular] <-> NO3 [periplasm]

78. H  transport via diffusion  extracellular to periplasm (Htex)
   H [extracellular] -> H [periplasm]

79. ATP synthase (ATPS4rpp), EC 3.6.3.14
   ADP [cytoplasm] + 4 H [periplasm] + phosphate [cytoplasm] -> ATP [cytoplasm] + H2O [cytoplasm] + 3 H [cytoplasm]
   Genes: CQW49_RS19275 and CQW49_RS00300 and CQW49_RS19295 and CQW49_RS19290 and CQW49_RS00305 and CQW49_RS19285 and CQW49_RS19280 and CQW49_RS00310 and CQW49_RS00290 and CQW49_RS00295 and CQW49_00515 and CQW49_00550

80. zinc transport via diffusion  extracellular to periplasm (Zn2tex)
   Zn2 [extracellular] <-> Zn2 [periplasm]

81. zinc ABC transporter (ZNabcpp), EC 3.6.3.5
   ATP [cytoplasm] + H2O [cytoplasm] + Zn2 [periplasm] -> ADP [cytoplasm] + H [cytoplasm] + phosphate [cytoplasm] + Zn2 [cytoplasm]

82. 5 dehydro D gluconate transport via diffusion  extracellular to periplasm (5DGLCNtex)
   5 dehydro D gluconate [extracellular] <-> 5 dehydro D gluconate [periplasm]

83. 5 dehydro D gluconate transporter  inferred from physiology (5DGLCNt2rpp)
   5 dehydro D gluconate [periplasm] + H [periplasm] -> 5 dehydro D gluconate [cytoplasm] + H [cytoplasm]

84. NH3 transport  periplasm to cytoplasm (NH4tpp)
   H [periplasm] + NH3 [periplasm] -> H [cytoplasm] + NH3 [cytoplasm]
   Genes: CQW49_RS04890

85. potassium transport via diffusion  extracellular to periplasm (Ktex)
   K [extracellular] <-> K [periplasm]

86. potassium transporting ATPase (Kabcpp), EC 3.6.3.10, 3.6.3.12
   ATP [cytoplasm] + H2O [cytoplasm] + K [periplasm] -> ADP [cytoplasm] + H [cytoplasm] + K [cytoplasm] + phosphate [cytoplasm]
   Genes: CQW49_RS10650 and CQW49_RS10655 and CQW49_RS10660

87. potassium proton antiporter (Kt3pp)
   H [periplasm] + K [cytoplasm] -> H [cytoplasm] + K [periplasm]
   Genes: CQW49_RS09405

88. oxalate transport via diffusion  extracellular to periplasm (OXAtex)
   oxalate [extracellular] <-> oxalate [periplasm]

89. oxalate formate antiporter  periplasm to cytoplasm (OXAFORtpp)
   formate [cytoplasm] + oxalate [periplasm] -> formate [periplasm] + oxalate [cytoplasm]
   Genes: CQW49_RS16785

90. 2 deoxy D ribonate transport via diffusion  extracellular to periplasm (2DRIBOAtex)
   2 deoxy D ribonate [extracellular] <-> 2 deoxy D ribonate [periplasm]

91. H2O2 transport via diffusion  periplasm to cytoplasm (H2O2tpp)
   H2O2 [periplasm] <-> H2O2 [cytoplasm]

92. CO2 transport via diffusion  extracellular to periplasm (CO2tex)
   CO2 [extracellular] <-> CO2 [periplasm]

93. putrescine transport via diffusion  extracellular to periplasm (PTRCtex)
   putrescine [extracellular] <-> putrescine [periplasm]

94. phosphate ABC transporter (PIuabcpp), EC 3.6.3.27
   ATP [cytoplasm] + H2O [cytoplasm] + phosphate [periplasm] -> ADP [cytoplasm] + H [cytoplasm] + 2 phosphate [cytoplasm]
   Genes: CQW49_RS15980 and CQW49_RS15965 and CQW49_RS15970 and CQW49_RS15975

95. D arabinose transport via diffusion  extracellular to periplasm (ARAB_Dtex)
   D_arabinose [extracellular] <-> D_arabinose [periplasm]

96. S  lactate transport via diffusion  extracellular to periplasm (L_LACtex)
   S lactate [extracellular] <-> S lactate [periplasm]

97. S  lactate transport  periplasm to cytoplasm (L_LACt2rpp)
   H [periplasm] + S lactate [periplasm] -> H [cytoplasm] + S lactate [cytoplasm]

98. H2O transport via aquaporin (H2Otpp)
   H2O [periplasm] <-> H2O [cytoplasm]
   Genes: META1_3809

99. CO2 transport via diffusion  periplasm to cytoplasm (CO2tpp)
   CO2 [periplasm] <-> CO2 [cytoplasm]

100. methylamine transport via diffusion  extracellular to periplasm (MMAtex)
   methylamine [extracellular] <-> methylamine [periplasm]

101. ethylamine transport via diffusion  extracellular to periplasm (ETMAt_e)
   ethylamine [extracellular] <-> ethylamine [periplasm]

102. sulfate transport via diffusion  extracellular to periplasm (SO4tex)
   SO42 [extracellular] <-> SO42 [periplasm]

103. sulfate ABC transporter (SULabcpp), EC 3.6.3.25
   ATP [cytoplasm] + H2O [cytoplasm] + SO42 [periplasm] -> ADP [cytoplasm] + H [cytoplasm] + phosphate [cytoplasm] + SO42 [cytoplasm]
   Genes: META1_0390 and CQW49_RS18540 and CQW49_RS18545 and CQW49_RS18530 and CQW49_RS18535

104. Co2  transport via diffusion  extracellular to periplasm (COBALT2tex)
   Co2 [extracellular] <-> Co2 [periplasm]

105. copper transport via diffusion  extracellular to periplasm (CU2tex)
   Cu2 [extracellular] <-> Cu2 [periplasm]

106. copper ABC transporter (CU2abctpp)
   ATP [cytoplasm] + Cu2 [periplasm] + H2O [cytoplasm] -> ADP [cytoplasm] + Cu2 [cytoplasm] + H [cytoplasm] + phosphate [cytoplasm]
   Genes: CQW49_RS05975

107. copper exporting ATPase (CU2abcpp), EC 3.6.3, 3.6.3.4
   ATP [cytoplasm] + Cu2 [cytoplasm] + H2O [cytoplasm] -> ADP [cytoplasm] + Cu2 [periplasm] + H [cytoplasm] + phosphate [cytoplasm]
   Genes: CQW49_RS04965

108. glycerone transport via diffusion  extracellular to periplasm (DHAtex)
   glycerone [extracellular] <-> glycerone [periplasm]

109. glycerone transport via diffusion  periplasm to cytoplasm (DHAtpp)
   glycerone [periplasm] <-> glycerone [cytoplasm]

110. H2O2 transport via diffusion  extracellular to periplasm (H2O2tex)
   H2O2 [extracellular] <-> H2O2 [periplasm]

111. acetoacetate transport via diffusion  extracellular to periplasm (ACACtex)
   acetoacetate [extracellular] <-> acetoacetate [periplasm]

112. acetoacetate symport  periplasm to cytoplasm (ACACt2pp)
   acetoacetate [periplasm] + H [periplasm] -> acetoacetate [cytoplasm] + H [cytoplasm]

113. L arabinose transport via diffusion  extracellular to periplasm (ARBtex)
   L_arabinose [extracellular] <-> L_arabinose [periplasm]

114. O2 transport via diffusion  periplasm to cytoplasm (O2tpp)
   O2 [periplasm] <-> O2 [cytoplasm]

115. NH3 transport via diffusion  extracellular to periplasm (NH4tex)
   NH3 [extracellular] <-> NH3 [periplasm]

116. D gluconate transport via diffusion  extracellular to periplasm (GLCNtex)
   D_gluconate [extracellular] <-> D_gluconate [periplasm]

117. succinate transport via diffusion  extracellular to periplasm (SUCCtex)
   succinate [extracellular] <-> succinate [periplasm]

118. 3 O b D galactopyranosyl D arabinonate transport via diffusion  extracellular to periplasm (GALCDARABAtex)
   3 O b D galactopyranosyl D arabinonate [extracellular] <-> 3 O b D galactopyranosyl D arabinonate [periplasm]

119. methane transport via diffusion (extracellular to periplasm) (CH4tex)
   methane [extracellular] <-> methane [periplasm]

120. Diffusion CH4 between Periplasm and Cytosol (CH4trpp)
   methane [periplasm] <-> methane [cytoplasm]

121. Nitrogen exchange, diffusion (extra-organism to periplasm) (N2tex)
   dinitrogen [extracellular] <-> dinitrogen [periplasm]

122. Nitrogen exchange, diffusion (periplasm) (N2trpp)
   dinitrogen [periplasm] <-> dinitrogen [cytoplasm]

Genes: CQW49_RS10065, CQW49_RS10045, CQW49_13005, CQW49_RS10070, CQW49_13000, META1_0390, CQW49_RS18540, CQW49_RS18545, CQW49_RS18530, CQW49_RS18535, CQW49_RS11030, CQW49_RS10895, CQW49_RS16830, CQW49_RS10700, CQW49_RS16835, META1_1333, META1_1332, CQW49_RS05695, CQW49_RS05700, CQW49_RS05705, CQW49_RS05710, CQW49_RS14460, CQW49_RS14475, CQW49_RS14430, CQW49_03300, CQW49_RS12760, CQW49_RS04965, CQW49_RS13110, CQW49_RS13115, CQW49_RS13105, CQW49_RS13850, CQW49_RS10650, CQW49_RS10655, CQW49_RS10660, CQW49_RS10920, CQW49_RS06020, CQW49_06015, CQW49_RS19275, CQW49_RS00300, CQW49_RS19295, CQW49_RS19290, CQW49_RS00305, CQW49_RS19285, CQW49_RS19280, CQW49_RS00310, CQW49_RS00290, CQW49_RS00295, CQW49_00515, CQW49_00550, META1_2668, CQW49_RS11075, CQW49_RS12780, CQW49_17395, CQW49_RS16785, CQW49_RS04890, CQW49_RS15980, CQW49_RS15965, CQW49_RS15970, CQW49_RS15975, CQW49_RS10890, CQW49_RS08315, CQW49_RS17895, CQW49_RS17915, CQW49_RS17890, CQW49_RS09690, CQW49_RS09685, CQW49_RS09680, META1_3809, CQW49_RS05975, CQW49_RS00050, CQW49_RS00055, CQW49_RS00060, CQW49_RS05330, CQW49_RS05335, CQW49_RS18675, CQW49_RS05315, CQW49_RS05320, CQW49_RS05305, CQW49_RS05310, CQW49_RS05295, CQW49_RS05340, CQW49_RS05300, CQW49_RS05345, CQW49_RS05350, CQW49_RS05290, CQW49_RS05355, CQW49_RS05325, CQW49_03485, CQW49_RS09405, CQW49_RS11660, CQW49_RS11665, CQW49_10250, CQW49_10255, CQW49_01220, CQW49_10260, MCA0594, CQW49_01205, MCA0955, MCA0956